Hnrnpa3: innate immunity interactions
Curated in InnateDB. Organism: Mus musculus.

- Eed physically associates with Hnrnpa3 (physical association). coimmunoprecipitation, stem cell, embryo, PMID 24457600